EC 1.15.1.1: superoxide dismutase (BRENDA) (part 3 of 36)
Reaction: 2 superoxide + 2 H+ = O2 + H2O2

Protein (continued):
- structural intermediate between Mn-SOD and Fe-SOD; Porphyromonas gingivalis, Propionibacterium freudenreichii subsp. shermanii, Sinorhizobium meliloti [Amano 1990a, Beyer 1991, Cass 1985, Santos 1999]
- structural intermediate between Mn-SOD and Fe-SOD, Zn-containing; Nocardia asteroides [Beaman 1983]
- structural intermediate between Mn-SOD and Fe-SOD; metal content depends on O2-concentration; Porphyromonas gingivalis [Amano 1990b]
- superoxide dismutase paralog lacking two Cu ligands and without enzymic activity; Bacillus subtilis [Banci 2005]
- three isoforms of Cu/Zn-SOD; Mytilus edulis [Zeinali 2015]
- three types of Cu/ZNSOD; Arabidopsis thaliana [Chu 2005]
- A0A088MAG2, A0A088MM36; Miscanthus x giganteus [Zeng 2015]
- A0A0S2E8T0; Pseudoalteromonas sp. ANT506 [Wang 2016b]
- A0A0U1X631; Sonneratia alba [Yang 2015]
- A0A1L5JYH9; Rhodotorula mucilaginosa, Rhodotorula mucilaginosa AN5 [Kan 2017]
- A0A1L9VGR0; Aspergillus glaucus, Aspergillus glaucus 363/NBIMCC 8861 [Abrashev 2016]
- A3NS93 (isolated from a melioidosis patient in Korea); Burkholderia pseudomallei, Burkholderia pseudomallei 1106a [Cho 2012]
- A4ISC5; Geobacillus thermodenitrificans, Geobacillus thermodenitrificans NG80-2 [Li 2016a]
- A4ZYP8; Cenchrus americanus [Mahanty 2012]
- A5HIG4; Caragana jubata [Kumar 2016]
- A9U908, sodC (J7H7U2), sodB (J7HET3) (A9U908: gene sodA; sodC (J7H7U2): gene sodC; sodB (J7HET3): genes sodA, sodB, and sodC); Yersinia enterocolitica, Yersinia enterocolitica IP27366 [Dhar 2013]
- AF_0344 (O29903); Archaeoglobus fulgidus [Abreu 2001]
- APE_0743 (Q9YE27); Aeropyrum pernix, Aeropyrum pernix DSM 11879 [Lee 2011]
- ASAC_0498 (D9Q0R7) (ASAC_0498 (D9Q0R7): isolated from a terrestrial acidic hot spring, Kamchatka peninsula, Russia, gene ASAC_0498); Acidilobus saccharovorans [Slutskaya 2012]
- B0L421, B2KYC6, B2KYC9 (B0L421: ATCC 50050, a heterotrophic dinoflagellate, a multi-copy gene family comprising genes sod1-sod17 encoding FeSODs; B2KYC6: FeSOD fragment; ATCC 50050, a heterotrophic dinoflagellate, a multi-copy gene family comprising genes sod1-sod17 encoding FeSODs; B2KYC9: FeSOD fragment; ATCC 50050, a heterotrophic dinoflagellate, a multi-copy gene family comprising genes sod1-sod17 encoding FeSODs); Crypthecodinium cohnii [Dufernez 2008]
- C5H405; Argopecten irradians [Bao 2009]
- C7DRQ4; Laternula elliptica [Park 2009]
- C7EXL1 (C7EXL1: gene BbSod1; 2860 C7EXL1 gene BbSod1); Beauveria bassiana [Xie 2010]
- cMnSOD (C3W7U9); Bythograea thermydron [Marchand 2009]
- cMnSOD (C3W7V0); Cyanagraea praedator [Marchand 2009]
- cMnSOD (C3W7V1); Segonzacia mesatlantica [Marchand 2009]
- CSD1 (D0UXW7), MSD1 (D0UXW8) (CSD1 (D0UXW7): 5 genes and 7 isozymes of CuZnSOD; MSD1 (D0UXW8): 4 genes and 1 isozyme of MnSOD); Bambusa oldhamii [Wu 2011]
- CSD2 (O78310), CSD1 (P24704); Arabidopsis thaliana [Wang 2016a]
- Cu (I6TCY8) (from from the pearl farm in Tuticurin, south coast of India); Pinctada fucata [Anju 2013]
- Cu-Zn-SOD (M9NZV8), Mn-SOD (M9P0B0); Sparus aurata [Zeinali 2015]
- Cu/Zn SOD (H8YHP3); Jatropha curcas [Chao 2013]
- CuZnSOD (C8XTB0); Portunus trituberculatus [Li 2016b]
- CZ1 (Q1HEQ0) (gene Ctsod); Thermochaetoides thermophila, Thermochaetoides thermophila HSAUP072651 [Zhang 2011]
- CZ1 (Q1HEQ0) (gene cz1); Thermochaetoides thermophila [Wakadkar 2010]
- CZSOD-1 (Q1HDV5) (var. levisporus); Thermoascus aurantiacus [Shijin 2007]
- D2K8K6; Meretrix meretrix [Gao 2012]
- D3IU19, D3J1L2 (D3IU19: cytMnSOD fragment; i.e. Penaeus japonicus; D3J1L2: mtMnSOD fragment; i.e. Penaeus japonicus); Penaeus japonicus [Lin 2009b]
- DIMNSOD (Q5K650); Conticribra weissflogii [Huang 2005]
- E6Y8N8 (collected at 10:00 am from the experimental farm of the Institute of Himalayan Bioresource Technology at Palampur, Distt. Kangra, India); Curcuma aromatica [Kumar 2014]
- F8V325; Thermochaetoides thermophila [Haikarainen 2014]
- Fe-SOD (Q2UZU7); Conticribra weissflogii [Ken 2005a]
- FeSOD (H8YHP4); Jatropha curcas [Ou-Yang 2013]
- G0WP59 (RSS-30 chemotype); Withania somnifera [Madanala 2011]
- G9D319, G9D320 (G9D319: gene sod3; G9D320: gene sod3); Leptopilina boulardi [Colinet 2011]
- G9D322, G9D323 (G9D322: gene sod3; G9D323: gene sod3); Leptopilina heterotoma [Colinet 2011]
- GER1 (Q9S8P4) (expression in tobacco leaves, enzyme has superoxide dismutase activity, but no oxalate oxidase activity); Pisum sativum [Gucciardo 2007]
- I3VPJ9, I3VPK0; Cherax quadricarinatus [Gu 2014]
- M9QJD2; Thermus filiformis, Thermus filiformis ATCC 43280 [Mandelli 2013]
- Mn sod (Q65Y02) (isoform MnSOD, expressed in Escherichia coli); Bombyx mori [Yamamoto 2005]
- Mn-SOD1 (Q6QGY4) (cv. sugar baby); Citrullus lanatus [Rodriguez-Serrano 2007]
- Mnsod1 (A3RLW7) (var. levisporus, gene sod); Thermoascus aurantiacus [Song 2009]
- O82519 (Fe-SOD); Cinnamomum camphora, Cinnamomum camphora Fe-SOD [Chen 2002]
- Pc-sod (Q76CY6); Pyrobaculum calidifontis, Pyrobaculum calidifontis JCM 11548 [Amo 2003]
- Q0PKG3 (isoform MnSOD); Haliotis discus [Ekanayake 2006]
- Q2TV65; Danio rerio, Danio rerio AB [Lin 2009a]
- Q52JH6 (gene sod); Haliotis diversicolor supertexta [Zhang 2008]
- Q5JCT2; Epinephelus malabaricus [Ken 2003a]
- Q5UVY7; Cryptosporidium parvum [Kang 2008]
- Q6B7T0; Spirometra erinaceieuropaei [Li 2010b]
- Q6IYF2; Oplegnathus fasciatus [Umasuthan 2014]
- Q71S31 (Cu,Zn-SOD); Citrus limon, Citrus limon CuZn-SOD [Lin 2002]
- Q71S33 (MnSOD); Tatumella ptyseos [Ken 2005b]
- Q8MUI5 (Cu/ZnSOD); Trichinella pseudospiralis [Wu 2006]
- Q9M7R2; Vigna unguiculata [Moran 2003]
- sod (A7BI63) (fall webworm, gene sod); Hyphantria cunea [Yamamoto 2007]
- SOD (D2DSG2); Deschampsia antarctica [Rojas-Contreras 2015]
- SOD (F6JRN6) (cv. Nutrisol); Amaranthus hypochondriacus [Montero-Moran 2015]
- sod (O93724); Pyrobaculum aerophilum, Pyrobaculum aerophilum IM2 [Whittaker 2000]
- sod (P80857); Saccharolobus solfataricus, Saccharolobus solfataricus P2, Saccharolobus solfataricus DSM 1617 [De Vendittis 2001, Maaty 2009, Li 2016a]
- sod (P80857) (DSM 1616); Saccharolobus solfataricus [Yamano 1999a]
- sod (Q08713); Sulfolobus acidocaldarius DSM 639, Sulfolobus acidocaldarius [Schaefer 1996, Kardinahl 1996]
- sod (Q08713) (gene sod); Sulfolobus acidocaldarius, Sulfolobus acidocaldarius DSM 639 [Klenk 1993]
- sod (Q08713) (strain DSM 639, gene adk); Sulfolobus acidocaldarius [Schaefer 1996]
- SOD (Q6TKF7) (MnSOD; SOD (Q6TKF7): Cu/ZnSOD; Cu/ZnSOD); Clonorchis sinensis [Li 2005b]
- sod (Q7X4G4); Chloroflexus aurantiacus [Lancaster 2004]
- sod (Q9P9I6); Methanosarcina barkeri [Brioukhanov 2000]
- sod (Q9Y8H8); Aeropyrum pernix, Aeropyrum pernix DSM 11879 [Nakamura 2011, Yamano 1999b]
- sod1 (B0B552) (SOD1; gene KmSod1); Kluyveromyces marxianus, Kluyveromyces marxianus L3 [Raimondi 2008]
- SOD1 (P00441); Homo sapiens [Roberts 2007, Gazdag 2010, Rasheed 2014]
- SOD1 (P00442) (enzyme has a divalent-metal dependent nucleolytic activity, DNA-cleavage obeys Michaelis-Menten kinetics); Bos taurus [Jiang 2006]
- Sod1 (P07632), Sod2 (P07895); Rattus norvegicus [Wang 2016a]
- SOD1 (Q8J0N2); Cordyceps militaris [Wang 2005a]
- SOD1 (Q8J0N2) (expressed in Escherichia coli); Cordyceps militaris [Wang 2005b]
- sod1 (Q9Y8D9) (Cu,Zn-SOD); Aspergillus fumigatus, Aspergillus fumigatus Af293 [Holdom 2000]
- SOD2 (E9RHW0); Paralichthys olivaceus [Wang 2011]
- SOD2 (P04179); Homo sapiens [Zheng 2007, McAtee 2010, Azadmanesh 2017]
- SOD2 (P04179) (MnSOD); Homo sapiens [Quint 2006]
- SOD3 (P08294); Homo sapiens [Shrestha 2016]
- SOD3 (P41975); Oryctolagus cuniculus [Petersen 2004]
- SOD3 (Q33DP1) (Cu/Zn superoxide dismutase); Mesocricetus auratus [Akita 2007]
- Sod3 (Q96UT6) (SOD-3 gene, Mn-SOD); Candida albicans [Lamarre 2001]
- sodA (B6QEB3) (gene sodA); Talaromyces marneffei [Thirach 2007]
- sodA (D0EAP3) (gene sodA); Mycobacterium sp., Mycobacterium sp. DSM 3803 [Nam 2011]
- sodA (E9LK91) (collected from soil and water samples from hot springs in Mae Hong Son Province of Thailand, gene sodA); Bacillus sp. (in: Bacteria), Bacillus sp. (in: Bacteria) MHS47 [Areekit 2011]
- sodA (P00448) (manganese superoxide dismutase); Escherichia coli [Tabares 2005]
- SODA (P11796), SODB (P22302), SODCC (P27082); Nicotiana plumbaginifolia [Wang 2016a]
- sodA (P61502); Thermus thermophilus [Li 2016c]
- soda (Q2KN28), sodc (Q2KN29), sodb2 (Q2KN30), Tb11.01.7550 (Q381J5) (soda (Q2KN28): iron superoxide dismutase A; sodc (Q2KN29): iron superoxide dismutase C; sodb2 (Q2KN30): iron superoxide dismutase B2; Tb11.01.7550 (Q381J5): iron superoxide dismutase B1); Trypanosoma brucei [Dufernez 2006]
- sodA (Q9RUV2); Deinococcus radiodurans [Dennis 2006]
- sodA2 (A6MHS2), sodA2 (Q6QHT3) (sodA2 (A6MHS2): MnSOD2; isolated from wheat rhizosphere, colonizes wheat rhizosphere with large population size, gene sodA-2; sodA2 (Q6QHT3): MnSOD1; isolated from wheat rhizosphere, colonizes wheat rhizosphere with large population size, gene sodA-1); Bacillus cereus, Bacillus cereus 905 [Wang 2007]
- sodB (B6ENP9) (gene sodB); Aliivibrio salmonicida [Pedersen 2009]
- sodB (O30970); Rhodobacter capsulatus [Wang 2016a]
- sodB (P09223); Pseudomonas putida [Wang 2016a]
- sodB (P0AGD3) (FeSOD); Escherichia coli [Miller 2005]
- sodB (P81527) (Fe-SOD); Photobacterium damselae subsp. piscicida Fe-SOD [Barnes 1999]
- sodB (P81527) (sodB (P81527): Fe-SOD; sodB (P81527): subsp. piscicida, formerly Pasteurelle piscicida); Photobacterium damselae subsp. piscicida [Barnes 1999]
- sodB (P84612); Pseudoalteromonas haloplanktis [Castellano 2006]
- sodB (Q8YSZ1); Nostoc sp. PCC 7120 = FACHB-418 [Wang 2016a]
- sodC (Q83AQ8); Coxiella burnetii [Brennan 2015]
- SODCP (P11964); Pisum sativum [Tuteja 2015]
- T1T1K2; Geobacillus sp. EPT3 [Zeinali 2015, Zhu 2014]

References:
[Amano 1990a] Amano, A.; Shizukuishi, S.; Tsunemitsu, A.; Maekawa, K.; Tsunasawa, S. The primary structure of superoxide dismutase purified from anaerobically maintained Bacteroides gingivalis (1990), FEBS Lett., 272, 217-220.
[Beyer 1991] Beyer, W.; Imlay, J.; Fridovich, I. SODs: varieties and distributions. X-ray crystallography of Mn-SODs and Fe-SODs (1991), Prog. Nucleic Acid Res. Mol. Biol., 40, 221-253.
[Cass 1985] Cass, A.E.G. Superoxide dismutases (1985), Top. Mol. Struct. Biol., 6, 121-156.
[Amano 1990b] Amano, A.; Shizukuishi, S.; Tamagawa, H.; Iwakura, K.; Tsunasawa, S.; Tsunemitsu, A. Characterization of superoxide dismutases purified from either anaerobically maintained or aerated Bacteroides gingivalis (1990), J. Bacteriol., 172, 1457-1463.
[Beaman 1983] Beaman, B.L.; Scates, S.M.; Moring, S.E.; Deem, R.; Misra, H.P. Purification and properties of a unique superoxide dismutase from Nocardia asteroides (1983), J. Biol. Chem., 258, 91-96.
[Lamarre 2001] Lamarre, C.; LeMay, J.D.; Deslauriers, N.; Bourbonnais, Y. Candida albicans expresses an unusual cytoplasmic manganese-containing superoxide dismutase (SOD3 gene product) upon the entry and during the stationary phase (2001), J. Biol. Chem., 276, 43784-43791.
[Holdom 2000] Holdom, M.D.; Lechenne, B.; Hay, R.J.; Hamilton, A.J.; Monod, M. Production and characterization of recombinant Aspergillus fumigatus Cu,Zn superoxide dismutase and its recognition by immune human sera (2000), J. Clin. Microbiol., 38, 558-562.
[Barnes 1999] Barnes, A.C.; Balebona, M.C.; Horne, M.T.; Ellis, A.E. Superoxide dismutase and catalase in Photobacterium damselae subsp. piscicida and their roles in resistance to reactive oxygen species (1999), Microbiology, 145, 483-494.
[Chen 2002] Chen, H.Y.; Hu, R.G.; Wang, B.Z.; Chen, W.F.; Liu, W.Y.; Schroder, W.; Frank, P.; Ulbrich, N. Structural studies of an eukaryotic cambialistic superoxide dismutase purified from the mature seeds of camphor tree (2002), Arch. Biochem. Biophys., 404, 218-226.
[Santos 1999] Santos, R.; Bocquet, S.; Puppo, A.; Touati, D. Characterization of an atypical superoxide dismutase from Sinorhizobium meliloti (1999), J. Bacteriol., 181, 4509-4516.
[Lin 2002] Lin, M.W.; Lin, M.T.; Lin, C.T. Copper/zinc-superoxide dismutase from lemon cDNA and enzyme stability (2002), J. Agric. Food Chem., 50, 7264-7270.
[Petersen 2004] Petersen, S.V.; Due, A.V.; Valnickova, Z.; Oury, T.D.; Crapo, J.D.; Enghild, J.J. The structure of rabbit extracellular superoxide dismutase differs from the human protein (2004), Biochemistry, 43, 14275-14281.
[Ken 2003a] Ken, C.F.; Cheng, Y.F.; Chang, C.F.; Lin, C.T. Copper/zinc-superoxide dismutase from Epinephelus malabaricus cDNA and enzyme property (2003), J. Agric. Food Chem., 51, 5688-5694.
[Ken 2005a] Ken, C.F.; Hsiung, T.M.; Huang, Z.X.; Juang, R.H.; Lin, C.T. Characterization of Fe/Mn-superoxide dismutase from diatom Thallassiosira weissflogii: cloning, expression, and property (2005), J. Agric. Food Chem., 53, 1470-1474.
[Lancaster 2004] Lancaster, V.L.; LoBrutto, R.; Selvaraj, F.M.; Blankenship, R.E. A cambialistic superoxide dismutase in the thermophilic photosynthetic bacterium Chloroflexus aurantiacus (2004), J. Bacteriol., 186, 3408-3414.
[Moran 2003] Moran, J.F.; James, E.K.; Rubio, M.C.; Sarath, G.; Klucas, R.V.; Becana, M. Functional characterization and expression of a cytosolic iron-superoxide dismutase from cowpea root nodules (2003), Plant Physiol., 133, 773-782.
[Dennis 2006] Dennis, R.J.; Micossi, E.; McCarthy, J.; Moe, E.; Gordon, E.J.; Kozielski-Stuhrmann, S.; Leonard, G.A.; McSweeney, S. Structure of the manganese superoxide dismutase from Deinococcus radiodurans in two crystal forms (2006), Acta Crystallogr. Sect. F, 62, 325-329.
[Miller 2005] Miller, A.F.; Sorkin, D.L.; Padmakumar, K. Anion binding properties of reduced and oxidized iron-containing superoxide dismutase reveal no requirement for tyrosine 34 (2005), Biochemistry, 44, 5969-5981.
[Castellano 2006] Castellano, I.; Di Maro, A.; Ruocco, M.R.; Chambery, A.; Parente, A.; Di Martino, M.T.; Parlato, G.; Masullo, M.; De Vendittis, E. Psychrophilic superoxide dismutase from Pseudoalteromonas haloplanktis: biochemical characterization and identification of a highly reactive cysteine residue (2006), Biochimie, 88, 1377-1389.
[Akita 2007] Akita, K.; Hanaya, T.; Arai, S.; Ohta, T.; Okamoto, I.; Fukuda, S. Purification, identification, characterization, and cDNA cloning of a high molecular weight extracellular superoxide dismutase of hamster that transiently increases in plasma during arousal from hibernation (2007), Comp. Biochem. Physiol. A, 46, 223-232.
[Yamamoto 2005] Yamamoto, K.; Zhang, P.; He, N.; Wang, Y.; Aso, Y.; Banno, Y.; Fujii, H. Molecular and biochemical characterization of manganese-containing superoxide dismutase from the silkworm, Bombyx mori (2005), Comp. Biochem. Physiol. B, 142B, 403-409.
[Ekanayake 2006] Ekanayake, P.M.; Kang, H.; De Zyosa, M.; Jee, Y.; Lee, Y.; Lee, J. Molecular cloning and characterization of Mn-superoxide dismutase from disk abalone (Haliotis discus discus) (2006), Comp. Biochem. Physiol. B, 145B, 318-324.
[Wang 2005a] Wang, Z.; He, Z.; Li, S.; Yuan, Q. Purification and partial characterization of Cu,Zn containing superoxide dismutase from entomogenous fungal species Cordyceps militaris (2005), Enzyme Microb. Technol., 36, 862-869.
[Dufernez 2006] Dufernez, F.; Yernaux, C.; Gerbod, D.; Noel, C.; Chauvenet, M.; Wintjens, R.; Edgcomb, V.P.; Capron, M.; Opperdoes, F.R.; Viscogliosi, E. The presence of four iron-containing superoxide dismutase isozymes in trypanosomatidae: characterization, subcellular localization, and phylogenetic origin in Trypanosoma brucei (2006), Free Radic. Biol. Med., 40, 210-225.
[Quint 2006] Quint, P.; Reutzel, R.; Mikulski, R.; McKenna, R.; Silverman, D.N. Crystal structure of nitrated human manganese superoxide dismutase: mechanism of inactivation (2006), Free Radic. Biol. Med., 40, 453-458.
[Huang 2005] Huang, J.K.; Wen, L.; Ma, H.; Huang, Z.X.; Lin, C.T. Biochemical characterization of a cambialistic superoxide dismutase isozyme from diatom Thallassiosira weissflogii: cloning, expression, and enzyme stability (2005), J. Agric. Food Chem., 53, 6319-6325.
[Tabares 2005] Tabares, L.C.; Cortez, N.; Agalidis, I.; Un, S. Temperature-dependent coordination in E. coli manganese superoxide dismutase (2005), J. Am. Chem. Soc., 127, 6039-6047.
[Jiang 2006] Jiang, W.; Shen, T.; Han, Y.; Pan, Q.; Liu, C. Divalent-metal-dependent nucleolytic activity of Cu, Zn superoxide dismutase (2006), J. Biol. Inorg. Chem., 11, 835-848.
[Wang 2005b] Wang, Z.; He, Z.; Shen, Q.; Gu, Y.; Li, S.; Yuan, Q. Purification and partial characterization of recombinant Cu, Zn containing superoxide dismutase of Cordyceps militaris in E.coli (2005), J. Chromatogr. B, 826, 114-121.
[Gucciardo 2007] Gucciardo, S.; Wisniewski, J.P.; Brewin, N.J.; Bornemann, S. A germin-like protein with superoxide dismutase activity in pea nodules with high protein sequence identity to a putative rhicadhesin receptor (2007), J. Exp. Bot., 58, 1161-1171.
[Wu 2006] Wu, W.K.; Mak, C.H.; Ko, R.C. Cloning and characterization of the Cu/Zn superoxide dismutase of Trichinella pseudospiralis (2006), Parasitol. Res., 98, 281-287.
[Li 2005b] Li, A.H.; Kong, Y.; Cho, S.H.; Lee, H.W.; Na, B.K.; Pak, J.K.; Kim, T.S. Molecular cloning and characterization of the copper/zinc and manganese superoxide dismutase genes from the human parasite Clonorchis sinensis (2005), Parasitology, 130, 687-697.
[Chu 2005] Chu, C.C.; Lee, W.C.; Guo, W.Y.; Pan, S.M.; Chen, L.J.; Li, H.M.; Jinn, T.L. A copper chaperone for superoxide dismutase that confers three types of copper/zinc superoxide dismutase activity in Arabidopsis (2005), Plant Physiol., 139, 425-436.
[Banci 2005] Banci, L.; Bertini, I.; Calderone, V.; Cramaro, F.; Del Conte, R.; Fantoni, A.; Mangani, S.; Quattrone, A.; Viezzoli, M.S. A prokaryotic superoxide dismutase paralog lacking two Cu ligands: from largely unstructured in solution to ordered in the crystal (2005), Proc. Natl. Acad. Sci. USA, 102, 7541-7546.
[Ken 2005b] Ken, C.F.; Lee, C.C.; Duan, K.J.; Lin, C.T. Unusual stability of manganese superoxide dismutase from a new species, Tatumella ptyseos ct: its gene structure, expression, and enzyme properties (2005), Protein Expr. Purif., 40, 42-50.
[Klenk 1993] Klenk, H.P.; Schleper, C.; Schwass, V.; Brudler, R. Nucleotide sequence, transcription and phylogeny of the gene encoding the superoxide dismutase of Sulfolobus acidocaldarius (1993), Biochim. Biophys. Acta, 1174, 95-98.
[Schaefer 1996] Schaefer, T.; Boenisch, H.; Kardinahl, S.; Schmidt, C.; Schaefer, G. Three extremely thermostable proteins from Sulfolobuc and a reappraisal of the 'traffic rules' (1996), Biol. Chem., 377, 505-512.
[De Vendittis 2001] De Vendittis, E.; Ursby, T.; Rullo, R.; Gogliettino, M.A.; Masullo, M.; Bocchini, V. Phenylmethanesulfonyl fluoride inactivates an archaeal superoxide dismutase by chemical modification of a specific tyrosine residue. Cloning, sequencing and expression of the gene coding for Sulfolobus solfataricus superoxide dismutase (2001), Eur. J. Biochem., 268, 1794-1801.
[Yamano 1999a] Yamano, S.; Maruyama, T. An azide-insensitive superoxide dismutase from a hyperthermophilic archaeon, Sulfolobus solfataricus (1999), J. Biochem., 125, 186-193.
[Yamamoto 2007] Yamamoto, K.; Kimura, M.; Aso, Y.; Banno, Y.; Koga, K. Characterization of superoxide dismutase from the fall webworm, Hyphantria cunea: comparison of its properties to superoxide dismutase from the silkworm Bombyx mori (2007), Appl. Entomol. Zool., 42, 465-472.
[Raimondi 2008] Raimondi, S.; Uccelletti, D.; Matteuzzi, D.; Pagnoni, U.M.; Rossi, M.; Palleschi, C. Characterization of the superoxide dismutase SOD1 gene of Kluyveromyces marxianus L3 and improved production of SOD activity (2008), Appl. Microbiol. Biotechnol., 77, 1269-1277.
[Zheng 2007] Zheng, J.; Domsic, J.F.; Cabelli, D.; McKenna, R.; Silverman, D.N. Structural and kinetic study of differences between human and Escherichia coli manganese superoxide dismutases (2007), Biochemistry, 46, 14830-14837.
[Shijin 2007] Shijin, E.; Guo, F.; Liu, S.; Chen, J.; Wang, Y.; Li, D. Purification, characterization, and molecular cloning of a thermostable superoxide dismutase from Thermoascus aurantiacus (2007), Biosci. Biotechnol. Biochem., 71, 1090-1093.
[Wang 2007] Wang, Y.; Wang, H.; Yang, C.H.; Wang, Q.; Mei, R. Two distinct manganese-containing superoxide dismutase genes in Bacillus cereus: their physiological characterizations and roles in surviving in wheat rhizosphere (2007), FEMS Microbiol. Lett., 272, 206-213.
[Rodriguez-Serrano 2007] Rodriguez-Serrano, M.; Romero-Puertas, M.C.; Pastori, G.M.; Corpas, F.J.; Sandalio, L.M.; del Rio, L.A.; Palma, J.M. Peroxisomal membrane manganese superoxide dismutase: characterization of the isozyme from watermelon (Citrullus lanatus Schrad.) cotyledons (2007), J. Exp. Bot., 58, 2417-2427.
[Roberts 2007] Roberts, B.R.; Tainer, J.A.; Getzoff, E.D.; Malencik, D.A.; Anderson, S.R.; Bomben, V.C.; Meyers, K.R.; Karplus, P.A.; Beckman, J.S. Structural characterization of zinc-deficient human superoxide dismutase and implications for ALS (2007), J. Mol. Biol., 373, 877-890.
[Thirach 2007] Thirach, S.; Cooper, C.R.; Vanittanakom, P.; Vanittanakom, N. The copper, zinc superoxide dismutase gene of Penicillium marneffei: cloning, characterization, and differential expression during phase transition and macrophage infection (2007), Med. Mycol., 45, 409-417.
[Zhang 2008] Zhang, K.; Wang, G.; Zou, Z.; Jia, X.; Wang, S.; Lin, P.; Chen, Y.; Zhang, Z.; Wang, Y. Cloning, characterization and TBT exposure response of CuZn superoxide dismutase from Haliotis diversicolor supertexta (2008), Mol. Biol. Rep., 36, 583-594.
[Dufernez 2008] Dufernez, F.; Derelle, E.; Noel, C.; Sanciu, G.; Mantini, C.; Dive, D.; Soyer-Gobillard, M.O.; Capron, M.; Pierce, R.J.; Wintjens, R.; Guillebault, D.; Viscogliosi, E. Molecular characterization of iron-containing superoxide dismutases in the heterotrophic dinoflagellate Crypthecodinium cohnii (2008), Protist, 159, 223-238.
[Pedersen 2009] Pedersen, H.L.; Willassen, N.P.; Leiros, I. The first structure of a cold-adapted superoxide dismutase (SOD): biochemical and structural characterization of iron SOD from Aliivibrio salmonicida (2009), Acta Crystallogr. Sect. F, 65, 84-92.
[Marchand 2009] Marchand, J.; Leignel, V.; Moreau, B.; Chenais, B. Characterization and sequence analysis of manganese superoxide dismutases from Brachyura (Crustacea: Decapoda): hydrothermal Bythograeidae versus littoral crabs (2009), Comp. Biochem. Physiol. B, 153, 191-199.
[Bao 2009] Bao, Y.; Li, L.; Wu, Q.; Zhang, G. Cloning, characterization, and expression analysis of extracellular copper/zinc superoxide dismutase gene from bay scallop Argopecten irradians (2009), Fish Shellfish Immunol., 27, 17-25.
[Lin 2009a] Lin, C.T.; Tseng, W.C.; Hsiao, N.W.; Chang, H.H.; Ken, C.F. Characterization, molecular modelling and developmental expression of zebrafish manganese superoxide dismutase (2009), Fish Shellfish Immunol., 27, 318-324.
[Park 2009] Park, H.; Ahn, I.Y.; Lee, J.K.; Shin, S.C.; Lee, J.; Choy, E.J. Molecular cloning, characterization, and the response of manganese superoxide dismutase from the Antarctic bivalve Laternula elliptica to PCB exposure (2009), Fish Shellfish Immunol., 27, 522-528.
[Lin 2009b] Lin, Y.C.; Lee, F.F.; Wu, C.L.; Chen, J.C. Molecular cloning and characterization of a cytosolic manganese superoxide dismutase (cytMnSOD) and mitochondrial manganese superoxide dismutase (mtMnSOD) from the kuruma shrimp Marsupenaeus japonicus (2009), Fish Shellfish Immunol., 28, 143-150.
[Song 2009] Song, N.N.; Zheng, Y.; E, S.J.; Li, D.C. Cloning, expression, and characterization of thermostable manganese superoxide dismutase from Thermoascus aurantiacus var. levisporus (2009), J. Microbiol., 47, 123-130.
[Kang 2008] Kang, J.M.; Cheun, H.I.; Kim, J.; Moon, S.U.; Park, S.J.; Kim, T.S.; Sohn, W.M.; Na, B.K. Identification and characterization of a mitochondrial iron-superoxide dismutase of Cryptosporidium parvum (2008), Parasitol. Res., 103, 787-795.
[Wakadkar 2010] Wakadkar, S.; Zhang, L.Q.; Li, D.C.; Haikarainen, T.; Dhavala, P.; Papageorgiou, A.C. Expression, purification and crystallization of Chaetomium thermophilum Cu,Zn superoxide dismutase (2010), Acta Crystallogr. Sect. F, 66, 1089-1092.
[Gazdag 2010] Gazdag, E.M.; Cirstea, I.C.; Breitling, R.; Lukes, J.; Blankenfeldt, W.; Alexandrov, K. Purification and crystallization of human Cu/Zn superoxide dismutase recombinantly produced in the protozoan Leishmania tarentolae (2010), Acta Crystallogr. Sect. F, 66, 871-877.
[Zhang 2011] Zhang, L.Q.; Guo, F.X.; Xian, H.Q.; Wang, X.J.; Li, A.N.; Li, D.C. Expression of a novel thermostable Cu, Zn-superoxide dismutase from Chaetomium thermophilum in Pichia pastoris and its antioxidant properties (2011), Biotechnol. Lett., 33, 1127-1132.
[Wang 2011] Wang, Y.; Osatomi, K.; Nagatomo, Y.; Yoshida, A.; Hara, K. Purification, molecular cloning, and some properties of a manganese-containing superoxide dismutase from Japanese flounder (Paralichthys olivaceus) (2011), Comp. Biochem. Physiol. B, 158, 289-296.
[Xie 2010] Xie, X.; Ying, S.; Feng, M. Characterization of a new Cu/Zn-superoxide dismutase from Beauveria bassiana and two site-directed mutations crucial to its antioxidation activity without chaperon (2010), Enzyme Microb. Technol., 46, 217-222.
[Nakamura 2011] Nakamura, T.; Torikai, K.; Uegaki, K.; Morita, J.; Machida, K.; Suzuki, A.; Kawata, Y. Crystal structure of the cambialistic superoxide dismutase from Aeropyrum pernix K1 - insights into the enzyme mechanism and stability (2011), FEBS J., 278, 598-609.
[McAtee 2010] McAtee, B.; Yager, J. Manganese superoxide dismutase: Effect of the ala16val polymorphism on protein, activity, and mRNA levels in human breast cancer cell lines and stably transfected mouse embryonic fibroblasts (2010), Mol. Cell. Biochem., 335, 107-118.
[Li 2010b] Li, A.H.; Na, B.K.; Ahn, S.K.; Cho, S.H.; Pak, J.H.; Park, Y.K.; Kim, T.S. Functional expression and characterization of a cytosolic copper/zinc-superoxide dismutase of Spirometra erinacei (2010), Parasitol. Res., 106, 627-635.
[Wu 2011] Wu, T.H.; Liao, M.H.; Kuo, W.Y.; Huang, C.H.; Hsieh, H.L.; Jinn, T.L. Characterization of copper/zinc and manganese superoxide dismutase in green bamboo (Bambusa oldhamii): Cloning, expression and regulation (2011), Plant Physiol. Biochem., 49, 195-200.
[Kardinahl 1996] Kardinahl, S.; Schmidt, C.L.; Petersen, A.; Schaefer, G. Isolation, characterization and crystallization of an iron-superoxide dismutase from the crenarchaeon Sulfolobus acidocaldarius (1996), FEMS Microbiol. Lett., 138, 65-70.
[Abreu 2001] Abreu, I.A.; Saraiva, L.M.; Soares, C.M.; Teixeira, M.; Cabelli, D.E. The mechanism of superoxide scavenging by Archaeoglobus fulgidus neelaredoxin (2001), J. Biol. Chem., 276, 38995-39001.
[Whittaker 2000] Whittaker, M.M.; Whittaker, J.W. Recombinant superoxide dismutase from a hyperthermophilic archaeon, Pyrobaculum aerophilium (2000), J. Biol. Inorg. Chem., 5, 402-408.
[Maaty 2009] Maaty, W.S.; Wiedenheft, B.; Tarlykov, P.; Schaff, N.; Heinemann, J.; Robison-Cox, J.; Valenzuela, J.; Dougherty, A.; Blum, P.; Lawrence, C.M.; Douglas, T.; Young, M.J.; Bothner, B. Something old, something new, something borrowed; how the thermoacidophilic archaeon Sulfolobus solfataricus responds to oxidative stress (2009), PLoS One, 4, e6964.
[Brioukhanov 2000] Brioukhanov, A.; Netrusov, A.; Sordel, M.; Thauer, R.K.; Shima, S. Protection of Methanosarcina barkeri against oxidative stress: identification and characterization of an iron superoxide dismutase (2000), Arch. Microbiol., 174, 213-216.
[Slutskaya 2012] Slutskaya, E.S.; Bezsudnova, E.Y.; Mardanov, A.V.; Safenkova, I.V.; Kleimenov, S.Y.; Chebotareva, N.A.; Gumerov, V.M.; Ravin, N.V.; Skryabin, K.G.; Popov, V.O. Iron-dependent superoxide dismutase from novel thermoacidophilic crenarchaeon Acidilobus saccharovorans: from gene to active enzyme (2012), Biochemistry (Moscow), 77, 1368-1376.
[Haikarainen 2014] Haikarainen, T.; Frioux, C.; Zhnag, L.Q.; Li, D.C.; Papageorgiou, A.C. Crystal structure and biochemical characterization of a manganese superoxide dismutase from Chaetomium thermophilum (2014), Biochim. Biophys. Acta, 1844, 422-429.
[Ou-Yang 2013] Ou-Yang, C.; Cai, F.; Gao, S.; Niu, B.; Wang, S.; Chen, F. Cloning, overexpression, purification, and characterization of a new iron superoxide dismutase from Jatropha curcas (2013), Biotechnol. Appl. Biochem., 59, 338-345.
[Madanala 2011] Madanala, R.; Gupta, V.; Deeba, F.; Upadhyay, S.K.; Pandey, V.; Singh, P.K.; Tuli, R. A highly stable Cu/Zn superoxide dismutase from Withania somnifera plant: gene cloning, expression and characterization of the recombinant protein (2011), Biotechnol. Lett., 33, 2057-2063.
[Anju 2013] Anju, A.; Jeswin, J.; Thomas, P.C.; Paulton, M.P.; Vijayan, K.K. Molecular cloning, characterization and expression analysis of cytoplasmic Cu/Zn-superoxide dismutase (SOD) from pearl oyster Pinctada fucata (2013), Fish Shellfish Immunol., 34, 946-950.
[Mahanty 2012] Mahanty, S.; Kaul, T.; Pandey, P.; Reddy, R.A.; Mallikarjuna, G.; Reddy, C.S.; Sopory, S.K.; Reddy, M.K. Biochemical and molecular analyses of copper-zinc superoxide dismutase from a C4 plant Pennisetum glaucum reveals an adaptive role in response to oxidative stress (2012), Gene, 505, 309-317.
[Areekit 2011] Areekit, S.; Kanjanavas, P.; Khawsak, P.; Pakpitchareon, A.; Potivejkul, K.; Chansiri, G.; Chansiri, K. Cloning, expression, and characterization of thermotolerant manganese superoxide dismutase from Bacillus sp. MHS47 (2011), Int. J. Mol. Sci., 12, 844-856.
[Amo 2003] Amo, T.; Atomi, H.; Imanaka, T. Biochemical properties and regulated gene expression of the superoxide dismutase from the facultatively aerobic hyperthermophile Pyrobaculum calidifontis (2003), J. Bacteriol., 185, 6340-6347.
[Yamano 1999b] Yamano, S.; Sako, Y.; Nomura, N.; Maruyama, T. A cambialistic SOD in a strictly aerobic hyperthermophilic archaeon, Aeropyrum pernix (1999), J. Biochem., 126, 218-225.
[Colinet 2011] Colinet, D.; Cazes, D.; Belghazi, M.; Gatti, J.L.; Poirie, M. Extracellular superoxide dismutase in insects: characterization, function, and interspecific variation in parasitoid wasp venom (2011), J. Biol. Chem., 286, 40110-40121.
[Lee 2011] Lee, H.J.; Kwon, H.W.; Koh, J.U.; Lee, D.K.; Moon, J.Y.; Kong, K.H. An efficient method for the expression and reconstitution of thermostable Mn/Fe superoxide dismutase from Aeropyrum pernix K1 (2011), J. Microbiol. Biotechnol., 20, 727-731.
[Nam 2011] Nam, J.S.; Yoon, J.H.; Lee, H.I.; Kim, S.W.; Ro, Y.T. Molecular cloning, purification, and characterization of a superoxide dismutase from a fast-growing Mycobacterium sp. strain JC1 DSM 3803 (2011), J. Microbiol., 49, 399-406.
[Cho 2012] Cho, M.H.; Shin, Y.W.; Chun, J.H.; Hong, K.J.; Na, B.K.; Rhie, G.E.; Seong, B.L.; Yoo, C.K. Expression and characterization of an iron-containing superoxide dismutase from Burkholderia pseudomallei (2012), J. Microbiol., 50, 1029-1033.
[Mandelli 2013] Mandelli, F.; Franco Cairo, J.P.; Citadini, A.P.; Buechli, F.; Alvarez, T.M.; Oliveira, R.J.; Leite, V.B.; Paes Leme, A.F.; Mercadante, A.Z.; Squina, F.M. The characterization of a thermostable and cambialistic superoxide dismutase from Thermus filiformis (2013), Lett. Appl. Microbiol., 57, 40-46.
[Gao 2012] Gao, X.; He, C.; Liu, H.; Li, H.; Zhu, D.; Cai, S.; Xia, Y.; Wang, Y.; Yu, Z. Intracellular Cu/Zn superoxide dismutase (Cu/Zn-SOD) from hard clam Meretrix meretrix: its cDNA cloning, mRNA expression and enzyme activity (2012), Mol. Biol. Rep., 39, 10713-10722.
[Dhar 2013] Dhar, M.S.; Gupta, V.; Virdi, J.S. Detection, distribution and characterization of novel superoxide dismutases from Yersinia enterocolitica Biovar 1A (2013), PLoS ONE, 8, e63919.
[Chao 2013] Chao, O.Y.; Gao, S.; Cai, F.; Chung, T.W.; Wang, S.H.; Chen, F. Cloning, expression, and purification of a Cu/Zn superoxide dismutase from Jatropha curcas (2013), Z. Naturforsch. C, 68, 60-69.
[Li 2016a] Li, M.; Zhu, L.; Wang, W. Improving the thermostability and stress tolerance of an archaeon hyperthermophilic superoxide dismutase by fusion with a unique N-terminal domain (2016), Springerplus, 5, 241.
[Rojas-Contreras 2015] Rojas-Contreras, J.A.; de la Rosa, A.P.; De Leon-Rodriguez, A. Expression and characterization of a recombinant psychrophilic Cu/Zn superoxide dismutase from Deschampsia antarctica E. Desv. [Poaceae] (2015), Appl. Biochem. Biotechnol., 175, 3287-3296 .
[Montero-Moran 2015] Montero-Moran, G.M.; Sampedro, J.G.; Saab-Rincon, G.; Cervantes-Gonzalez, M.A.; Huerta-Ocampo, J.A.; De Leon-Rodriguez, A.; Barba de la Rosa, A.P. Biochemical and molecular characterization of a novel Cu/Zn superoxide dismutase from Amaranthus hypochondriacus L. an intrinsically disordered protein (2015), Appl. Biochem. Biotechnol., 176, 2328-2345 .
[Wang 2016a] Wang, W.; Xia, M.X.; Chen, J.; Yuan, R.; Deng, F.N.; Shen, F.F. Gene expression characteristics and regulation mechanisms of superoxide dismutase and its physiological roles in plants under stress (2016), Biochemistry (Moscow), 81, 465-480 .
[Tuteja 2015] Tuteja, N.; Mishra, P.; Yadav, S.; Tajrishi, M.; Baral, S.; Sabat, S.C. Heterologous expression and biochemical characterization of a highly active and stable chloroplastic CuZn-superoxide dismutase from Pisum sativum (2015), BMC Biotechnol., 15, 3-3 .
[Brennan 2015] Brennan, R.E.; Kiss, K.; Baalman, R.; Samuel, J.E. Cloning, expression, and characterization of a Coxiella burnetii Cu/Zn superoxide dismutase (2015), BMC Microbiol., 15, 99 .
[Umasuthan 2014] Umasuthan, N.; Bathige, S.D.; Thulasitha, W.S.; Qiang, W.; Lim, B.S.; Lee, J. Characterization of rock bream (Oplegnathus fasciatus) cytosolic Cu/Zn superoxide dismutase in terms of molecular structure, genomic arrangement, stress-induced mRNA expression and antioxidant function (2014), Comp. Biochem. Physiol. B, 176, 18-33 .
[Li 2016b] Li, M.; Wang, J.; Song, S.; Li, C. Molecular characterization of a novel nitric oxide synthase gene from Portunus trituberculatus and the roles of NO/O2(-)- generating and antioxidant systems in host immune responses to Hematodinium (2016), Fish Shellfish Immunol., 52, 263-277 .
[Abrashev 2016] Abrashev, R.; Feller, G.; Kostadinova, N.; Krumova, E.; Alexieva, Z.; Gerginova, M.; Spasova, B.; Miteva-Staleva, J.; Vassilev, S.; Angelova, M. Production, purification, and characterization of a novel cold-active superoxide dismutase from the Antarctic strain Aspergillus glaucus 363 (2016), Fungal Biol., 120, 679-689 .
[Rasheed 2014] Rasheed, Z.; Alzolibani, A.A.; Al-Shobaili, H.A.; Saif, G.B.; Al Robaee, A.A. Biochemical and immunological studies on erythrocytes superoxide dismutase modified by nitric oxide in patients with alopecia areata implications in alopecia patchy persistent and alopecia universalis (2014), Immunol. Lett., 160, 50-57 .
[Zeinali 2015] Zeinali, F.; Homaei, A.; Kamrani, E. Sources of marine superoxide dismutases characteristics and applications (2015), Int. J. Biol. Macromol., 79, 627-637 .
[Yang 2015] Yang, E.; Yi, S.; Bai, F.; Niu, D.; Zhong, J.; Wu, Q.; Chen, S.; Zhou, R.; Wang, F. Cloning, characterization and expression pattern analysis of a cytosolic copper/zinc superoxide dismutase (SaCSD1) in a highly salt tolerant mangrove (Sonneratia alba) (2015), Int. J. Mol. Sci., 17, E4 .
[Wang 2016b] Wang, Q.F.; Wang, Y.F.; Hou, Y.H.; Shi, Y.L.; Han, H.; Miao, M.; Wu, Y.Y.; Liu, Y.P.; Yue, X.N.; Li, Y.J. Cloning, expression and biochemical characterization of recombinant superoxide dismutase from Antarctic psychrophilic bacterium Pseudoalteromonas sp. ANT506 (2016), J. Basic Microbiol., 56, 753-761 .
[Kan 2017] Kan, G.; Wen, H.; Wang, X.; Zhou, T.; Shi, C. Cloning and characterization of iron-superoxide dismutase in Antarctic yeast strain Rhodotorula mucilaginosa AN5 (2017), J. Basic Microbiol., 57, 680-690 .
[Azadmanesh 2017] Azadmanesh, J.; Trickel, S.R.; Borgstahl, G.E.O. Substrate-analog binding and electrostatic surfaces of human manganese superoxide dismutase (2017), J. Struct. Biol., 199, 68-75 .
[Shrestha 2016] Shrestha, P.; Yun, J.H.; Kim, W.T.; Kim, T.Y.; Lee, W. Cloning, purification, and characterization of recombinant human extracellular superoxide dismutase in SF9 insect cells (2016), Mol. Cells, 39, 242-249 .
[Zeng 2015] Zeng, X.; Cheng, N.; Zheng, X.; Diao, Y.; Fang, G.; Jin, S.; Zhou, F.; Hu, Z. Molecular cloning and characterization of two manganese superoxide dismutases from Miscanthus x giganteus (2015), Plant Cell Rep., 34, 2137-2149 .
[Kumar 2014] Kumar, A.; Kaachra, A.; Bhardwaj, S.; Kumar, S. Copper, zinc superoxide dismutase of Curcuma aromatica is a kinetically stable protein (2014), Process Biochem., 49, 1288-1296 .
[Kumar 2016] Kumar, A.; Sharma, M.; Bhardwaj, P.; Vats, S.; Singh, D.; Kumar, S. Copper, zinc superoxide dismutase from Caragana jubata a thermostable enzyme that functions under a broad pH and temperature window (2016), Process Biochem., 51, 1434-1444 .
[Li 2016c] Li, H.; Feng, Z.; Sun, Y.; Ning, S.; Zhou, W.; Liu, A.; Pan, F.; Zhao, X.; Zhu, H.; Lu, J. Engineering a thermostable iron superoxide dismutase based on manganese superoxide dismutase from Thermus thermophilus (2016), Process Biochem., 51, 39-47 .
[Zhu 2014] Zhu, Y.; Wang, G.; Ni, H.; Xiao, A.; Cai, H. Cloning and characterization of a new manganese superoxide dismutase from deep-sea thermophile Geobacillus sp. EPT3 (2014), World J. Microbiol. Biotechnol., 30, 1347-1357 .
[Gu 2014] Gu, W.; Chen, J.; Hou, L.; Huang, Y.; Xia, S.; Meng, Q.; Wang, W. The superoxide dismutase from red claw crayfish, Cherax quadricarinatus molecular cloning and characterization analysis (2014), Zool. Sci., 31, 725-734 .